Organism: Shewanella sp. (strain ANA-3)

Member: Cysteine desulfurase IscS, gene iscS (Shewana3_2280), UniProt A0KXJ0, EC 2.8.1.7
  (sulfur carrier)-H + L-cysteine = (sulfur carrier)-SH + L-alanine [RHEA:43892]
  Cofactors: pyridoxal 5'-phosphate
  Location: Cytoplasm
  Evidence for the pathway: by sequence model

Pathway: iron-sulfur cluster biosynthesis (cofactor biosynthesis) in Shewanella sp. (strain ANA-3).
